Organism: Mus musculus (Mouse)

Sub-pathway: thiamine diphosphate from thiamine
Step 1 of 1: Thiamine pyrophosphokinase 1, gene Tpk1, UniProt Q9R0M5, EC 2.7.6.-
  thiamine + UTP => thiamine diphosphate + UMP + H(+) [RHEA:79423] PMID:38547260
  Evidence for the pathway: experimental (PMID:38547260)

Pathway: thiamine diphosphate biosynthesis (cofactor biosynthesis) in Mus musculus (Mouse).
